# FMN regulon

Organism: Lactococcus lactis subsp. lactis Il1403
Source: RegPrecise 3
Regulator type: RNA regulatory element
Size: 5 genes in 2 operons
Method: comparative genomics reconstruction; positions are relative to the first gene's start codon

Regulated operons:
- ribU. Element: AAAATATCTTCAGGG... at -252 (score 99.8). Genes: ribU (L106755): Substrate-specific component RibU of riboflavin ECF transporter.
- ribD-ribE-ribBA-ribH. Element: TAAATCTTCAGGGCA... at -298 (score 118.8). Genes: ribD (L0163): Diaminohydroxyphosphoribosylaminopyrimidine deaminase (EC 3.5.4.26) / 5-amino-6-(5-phosphoribosylamino)uracil reductase (EC 1.1.1.193); ribE (L0164): Riboflavin synthase alpha chain (EC 2.5.1.9); ribBA (L0165): 3,4-dihydroxy-2-butanone 4-phosphate synthase / GTP cyclohydrolase II (EC 3.5.4.25); ribH (L0166): 6,7-dimethyl-8-ribityllumazine synthase (EC 2.5.1.9).

Biological process: Riboflavin biosynthesis
Effector: Flavin mononucleotide
Regulator family: RF00050
Regulog: FMN - Streptococcaceae
